TrpR regulon
Psychrobacter arcticum 273-4, RegPrecise 3

Biological process: Tryptophan biosynthesis
Effector: Tryptophan
Regulator family: TrpR
Regulator locus tag: Psyc_1666
Regulog: TrpR - Moraxellaceae
Regulator type: Transcription factor
Regulation mode: repressor
Size: 3 genes in 1 operons
Method: comparative genomics reconstruction; positions are relative to the first gene's start codon

Regulated operons:
- trpR-trpE-trpG. Site: TGTACTACTGTACTAGAATA at -70 (score 5). Genes: trpR (Psyc_1666): Trp operon repressor; trpE (Psyc_1667): Anthranilate synthase, aminase component (EC 4.1.3.27); trpG (Psyc_1668): Anthranilate synthase, amidotransferase component (EC 4.1.3.27).
